β-pyrazole-1-ylalanine biosynthesis

7 reactions in ModelSEED biochemistry, ordered through shared intermediates.

1. RXN-7443.c (rxn24295): 1,3-Propanediamine <=> 4 H+ + pyrazolidine
2. RXN-7442.c (rxn24294): pyrazolidine <=> 2 H+ + 2-pyrazoline
3. RXN-7441.c (rxn24293): 2-pyrazoline => 2 H+ + Pyrazole
4. O3-acetyl-L-serine:pyrazole 1-(2-amino-2-carboxyethyl)transferase (rxn02248): Pyrazole + O-Acetyl-L-serine => Acetate + H+ + beta-Pyrazol-1-ylalanine. EC 2.5.1.51
5. unnamed reaction (rxn43398): 1,3-Propanediamine + Acceptor <=> 2 H+ + Donor-H2 + pyrazolidine
6. unnamed reaction (rxn45179): Acceptor + pyrazolidine <=> 2-pyrazoline + Donor-H2
7. unnamed reaction (rxn41712): 2-pyrazoline + Acceptor <=> Pyrazole + Donor-H2

Classes: Non protein Amino Acid Biosynthesis; Nitrogen-Containing Secondary Compound Biosynthesis; Secondary Metabolite Biosynthesis